Chorismate biosynthesis in Escherichia coli (strain K12)

Class: Metabolic intermediate biosynthesis

Sub-pathway: chorismate from D-erythrose 4-phosphate and phosphoenolpyruvate
Step 1 of 7: Phospho-2-dehydro-3-deoxyheptonate aldolase, Tyr-sensitive, gene aroF (b2601), UniProt P00888, EC 2.5.1.54
  D-erythrose 4-phosphate + phosphoenolpyruvate + H2O = 7-phospho-2-dehydro-3-deoxy-D-arabino-heptonate + phosphate [RHEA:14717]
  Cofactors: a divalent metal cation
  Regulation: Specifically feedback inhibited by tyrosine with 50% inhibition observed at 9 microM tyrosine, pH 7.0.
  Location: Cytoplasm
Step 1 of 7: Phospho-2-dehydro-3-deoxyheptonate aldolase, Phe-sensitive, gene aroG (b0754), UniProt P0AB91, EC 2.5.1.54
  D-erythrose 4-phosphate + phosphoenolpyruvate + H2O = 7-phospho-2-dehydro-3-deoxy-D-arabino-heptonate + phosphate [RHEA:14717]
  Location: Cytoplasm
Step 1 of 7: Phospho-2-dehydro-3-deoxyheptonate aldolase, Trp-sensitive, gene aroH (b1704), UniProt P00887, EC 2.5.1.54
  D-erythrose 4-phosphate + phosphoenolpyruvate + H2O = 7-phospho-2-dehydro-3-deoxy-D-arabino-heptonate + phosphate [RHEA:14717]
  Location: Cytoplasm
  Function: Stereospecific condensation of phosphoenolpyruvate (PEP) and D-erythrose-4-phosphate (E4P) giving rise to 3-deoxy-D-arabino-heptulosonate-7-phosphate (DAHP).
Step 2 of 7: 3-dehydroquinate synthase, gene aroB (b3389), UniProt P07639, EC 4.2.3.4
  7-phospho-2-dehydro-3-deoxy-D-arabino-heptonate = 3-dehydroquinate + phosphate [RHEA:21968] PMID:2514789
  Cofactors: NAD(+), Co(2+), Zn(2+)
  Location: Cytoplasm
  Function: Catalyzes the conversion of 3-deoxy-D-arabino-heptulosonate 7-phosphate (DAHP) to dehydroquinate (DHQ).
  Evidence for the pathway: by sequence model
Step 3 of 7: 3-dehydroquinate dehydratase, gene aroD (b1693), UniProt P05194, EC 4.2.1.10
  3-dehydroquinate = 3-dehydroshikimate + H2O [RHEA:21096] PMID:2950851, PMID:7592767
  Regulation: Inhibited by sodium borohydride.
  Evidence for the pathway: by sequence model
Step 4 of 7: Shikimate dehydrogenase (NADP(+)), gene aroE (b3281), UniProt P15770, EC 1.1.1.25
  shikimate + NADP(+) = 3-dehydroshikimate + NADPH + H(+) [RHEA:17737] PMID:12637497
  Function: Involved in the biosynthesis of the chorismate, which leads to the biosynthesis of aromatic amino acids. Catalyzes the reversible NADPH linked reduction of 3-dehydroshikimate (DHSA) to yield shikimate (SA). It displays no activity in the presence of NAD.
  Evidence for the pathway: by sequence model
Step 4 of 7: Quinate/shikimate dehydrogenase, gene ydiB (b1692), UniProt P0A6D5, EC 1.1.1.282
  L-quinate + NAD(+) = 3-dehydroquinate + NADH + H(+) [RHEA:22364] PMID:12637497, PMID:15596430
  L-quinate + NADP(+) = 3-dehydroquinate + NADPH + H(+) [RHEA:18425] PMID:12637497, PMID:15596430
  shikimate + NADP(+) = 3-dehydroshikimate + NADPH + H(+) [RHEA:17737] PMID:12637497, PMID:15596430
  shikimate + NAD(+) = 3-dehydroshikimate + NADH + H(+) [RHEA:17741] PMID:12637497, PMID:15596430
  Function: The actual biological function of YdiB remains unclear, nor is it known whether 3-dehydroshikimate or quinate represents the natural substrate. Catalyzes the reversible NAD-dependent reduction of both 3-dehydroshikimate (DHSA) and 3-dehydroquinate to yield shikimate (SA) and quinate, respectively. It can use both NAD or NADP for catalysis, however it has higher catalytic efficiency with NAD.
  Evidence for the pathway: by sequence model
Step 5 of 7: Shikimate kinase 1, gene aroK (b3390), UniProt P0A6D7, EC 2.7.1.71
  shikimate + ATP = 3-phosphoshikimate + ADP + H(+) [RHEA:13121]
  Cofactors: Mg(2+)
  Location: Cytoplasm
Step 5 of 7: Shikimate kinase 2, gene aroL (b0388), UniProt P0A6E1, EC 2.7.1.71
  shikimate + ATP = 3-phosphoshikimate + ADP + H(+) [RHEA:13121] PMID:3001029
  Cofactors: Mg(2+)
  Location: Cytoplasm
  Evidence for the pathway: curator inference (PMID:3001029)
Step 6 of 7: 3-phosphoshikimate 1-carboxyvinyltransferase, gene aroA (b0908), UniProt P0A6D3, EC 2.5.1.19
  3-phosphoshikimate + phosphoenolpyruvate => 5-O-(1-carboxyvinyl)-3-phosphoshikimate + phosphate [RHEA:21256] PMID:12430021, PMID:13129913, PMID:16225867, PMID:17855366, PMID:17958399, PMID:19211556, PMID:6229418
  Regulation: Competitively inhibited by glyphosate (PubMed:12430021, PubMed:6229418). Inhibited by (S)- and (R)-phosphonates analogs of the tetrahedral reaction intermediate (PubMed:15736934). Inhibited by (R)-difluoromethyl analogs of the tetrahedral reaction intermediate (PubMed:16225867). Inhibited by bromopyruvate (PubMed:1899181).
  Location: Cytoplasm
  Function: Catalyzes the transfer of the enolpyruvyl moiety of phosphoenolpyruvate (PEP) to the 5-hydroxyl of shikimate-3-phosphate (S3P) to produce enolpyruvyl shikimate-3-phosphate and inorganic phosphate.
  Evidence for the pathway: curator inference
Step 7 of 7: Chorismate synthase, gene aroC (b2329), UniProt P12008, EC 4.2.3.5
  5-O-(1-carboxyvinyl)-3-phosphoshikimate = chorismate + phosphate [RHEA:21020] PMID:10956653, PMID:11034781, PMID:7848266, PMID:7978236, PMID:8703965
  Cofactors: FMNH2
  Regulation: Competitively inhibited by 6R-6-fluoro-EPSP.
  Evidence for the pathway: by sequence model
